YLL066C (SGD:S000003989)
Organism: Saccharomyces cerevisiae S288C
Type: Gene Ontology causal activity model

Annotated activities:
- YLL066C has helicase activity [sequence similarity: PMID 9837911]
- YLL066C has no recorded biological process [no data found: GO_REF:0000015]
Other statements:
- YLL066C has no recorded location [no data found: GO_REF:0000015]